MNXR117384: reaction in the MetaNetX namespace

Reaction: sangivamycin = toyocamycin + H2O
Mass and charge balanced.
EC numbers: 4.2.1

The same reaction in each source database:
- MetaCyc RXN-12159: toyocamycin + H2O => sangivamycin
- ModelSEED rxn45662: H2O + ahygroscopin-B = 7-deazaadenosine-7-carboxamide
